DTP
KEGG compound C11122
Also called: (2,4-Dichlorophenyl)(5-hydroxy-1,3-dimethyl-1H-pyrazol-4-yl)methanone; 4-(2,4-Dichlorobenzoyl)-1,3-dimethyl-5-hydroxypyrazole

Properties
- Formula: C12H10Cl2N2O2
- Exact mass: 284.0119
- Mol weight: 285.126

Cross-references
- CAS: 58010-98-3
- PubChem: 13304
- ChEBI: 4302
- NIKKAJI: J26.500D
